MNXR185901: reaction in the MetaNetX namespace

Reaction: 2-trans-(+)-abscisic aldehyde + Flavin + 2 H2O = Reduced flavin + O2 + trans-abscisic alcohol
Not balanced or not checked.
Compounds:
- 2-trans-(+)-abscisic aldehyde (MNXM163156; chebi:91130), C15H20O3, charge 0, SMILES CC1=CC(=O)CC(C)(C)[C@@]1(O)/C=C/C(C)=C/C=O
- Flavin (MNXM729101; seedM:cpd11630), C12H9N4O2*, charge 0, SMILES [*]N1C2=CC(C)=C(C)C=C2N=C2C(=O)NC(=O)N=C21
- H2O (WATER; mnx:WATER), H2O, charge 0, SMILES [H]O[H]
- Reduced flavin (MNXM728242; seedM:cpd21035), C12H11N4O2*, charge 0, SMILES [*]N1C2=CC(C)=C(C)C=C2NC2C(=O)NC(=O)N=C21
- O2 (MNXM735438; chebi:15379), O2, charge 0, SMILES O=O
- trans-abscisic alcohol (MNXM87593; chebi:27068), C15H22O3, charge 0, SMILES CC1=CC(=O)CC(C)(C)[C@@]1(O)/C=C/C(C)=C/CO

The same reaction in each source database:
- ModelSEED rxn44726: O2 + Reduced flavin + trans-ABA alcohol = 2 H2O + H+ + Flavin + (+)-trans-ABA aldehyde
